How Transmembrane Inner Ear (TMIE) plays role in the auditory system: A mystery to us
How Transmembrane Inner Ear (TMIE) plays role in the auditory system: A mystery to us. Mohammad Farhadi, et al. J Cell Mol Med. 2021 Jul;25(13):5869-5883. PMC8256367, F3

Schematic pathway of PIP2 and its possible contribution to the auditory system. Stimulation of receptors coupled to Gα activates Phospholipase C (PLC), which leads to the release of diacylglycerol (DAG) and IP3. GPSM2 is a regulator of G protein‐coupled receptor signalling that, in turn, stimulates phospholipase C (PLC). The C‐terminal cytoplasmic TMIE domain contains charged amino acids that mediate binding to phospholipids, including PIP2. DAG remains membrane‐associated and activates protein kinase C, whereas IP3 diffused into the cell and stimulates the IP3 receptor in the endoplasmic reticulum (ER), leading to mobilization of intracellular Ca2+ stores. PKC phosphorylates the targets and therefore induces cellular responses including. The figure is redrawn from Refs [, ]

Text mining of the figure suggests these Homo sapiens genes: GPSM2, TMC2, TMC1, TMIE
